# Dasotraline (USAN/INN)
KEGG drug D10700

[Properties]
* Formula: C16H15Cl2N
* Exact mass: 291.0582
* Mol weight: 292.203

[Efficacy]
* Antidepressant, Noradrenalin and dopamine reuptake inhibitor

[Targets]
* SLC6A2 (NAT1)
* SLC6A3 (DAT1)

[Pathways of the targets]
* Synaptic vesicle cycle (hsa04721)
* Dopaminergic synapse (hsa04728)

[Classification]
* Target-based classification of drugs > Transporters > Solute carrier family > SLC6 > SLC6A2 (NAT1)
* Target-based classification of drugs > Transporters > Solute carrier family > SLC6 > SLC6A3 (DAT1)

[Comment]
* Treatment of attention deficit hyperactivity disorder (ADHD)
* Chemical structure group: DG01989

[Cross-references]
* CAS: 675126-05-3
* PubChem: 254741661
* ChEMBL: CHEMBL3301595
